Organism: Polynucleobacter asymbioticus (strain DSM 18221 / CIP 109841 / QLW-P1DMWA-1) (Polynucleobacter necessarius subsp. asymbioticus)

Sub-pathway: biotin from 7,8-diaminononanoate
Step 2 of 2: Biotin synthase, gene bioB (Pnuc_0156), UniProt A4SV63, EC 2.8.1.6
  (4R,5S)-dethiobiotin + (sulfur carrier)-SH + 2 reduced [2Fe-2S]-[ferredoxin] + 2 S-adenosyl-L-methionine = (sulfur carrier)-H + biotin + 2 5'-deoxyadenosine + 2 L-methionine + 2 oxidized [2Fe-2S]-[ferredoxin] [RHEA:22060]
  Cofactors: [4Fe-4S] cluster, [2Fe-2S] cluster
  Evidence for the pathway: by sequence model

Pathway: biotin biosynthesis (cofactor biosynthesis) in Polynucleobacter asymbioticus (strain DSM 18221 / CIP 109841 / QLW-P1DMWA-1) (Polynucleobacter necessarius subsp. asymbioticus).
